EC 2.7.7.12: UDP-glucose-hexose-1-phosphate uridylyltransferase (BRENDA) (part 4 of 4)
Reaction: UDP-alpha-D-glucose + alpha-D-galactose 1-phosphate = alpha-D-glucose 1-phosphate + UDP-alpha-D-galactose

Subunits:
- a second band of MW 22 kDa is found in SDS-PAGE, which shows no enzyme activity; Homo sapiens [Williams 1982]
- catalytically inactive subunits of mutants R333W and Q188R form normal homo- and heterodimers; Homo sapiens [Elsevier 1996]
- dimeric status is essential for activity; Escherichia coli [Geeganage 2002]
- homology modeling of the three-dimensional protein structure, overview; Gracilaria changii [Siow 2012]
- modeling of the human enzyme structure onto the crystal structure of the Escherichia coli enzyme; Homo sapiens [Crews 2000]
- random subunit formation pattern; Homo sapiens [Christacos 2002]
- the recombinant chimeric fusion protein exists as monomer, dimer and tetramer, all are active; Escherichia coli [Tamada 1994]
- x * 45000, SDS-PAGE; Homo sapiens [Williams 1982]
- x * 48000, SDS-PAGE; Homo sapiens [Helmer 1981]
- x * 55000, calculated; Bifidobacterium bifidum [De Bruyn 2013]
- dimer; Homo sapiens, Saccharomyces cerevisiae [Frey 1982]
- dimer (2 * 38000, SDS-PAGE); Saccharomyces cerevisiae [Fukasawa 1982, Segawa 1979]
- dimer (2 * 41000); Escherichia coli [Chowdhury 1979]
- dimer (2 * 41000, urea/mercaptoethanol treated and S-carboxymethylated enzyme, sedimentation equilibrium centrifugation in 5 M guanidine hydrochloride); Escherichia coli [Saito 1967, Frey 1982]
- dimer (2 * 42000, SDS-PAGE); Galdieria sulphuraria [Gross 1995]
- dimer (2 * 44000, SDS-PAGE); Homo sapiens [Williams 1978]
- dimer (2 * 46000, SDS-PAGE); Homo sapiens [Banroques 1981]
- dimer (2 * 53000-55000, SDS-PAGE); Bifidobacterium bifidum [Lee 1978]
- homodimer; Escherichia coli [McCorvie 2011]
- homodimer (2 * 36000, SDS-PAGE); Pyrobaculum aerophilum [Satomura 2012]

Molecular weight:
- the recombinant chimeric fusion protein exists as monomer, dimer and tetramer, all are active; Escherichia coli [Tamada 1994]
- 110000 Da (gel filtration); Bifidobacterium bifidum [Lee 1978]
- 36000 Da (2 * 36000, SDS-PAGE); Pyrobaculum aerophilum [Satomura 2012]
- 38000 Da (2 * 38000, SDS-PAGE); Saccharomyces cerevisiae [Fukasawa 1982, Segawa 1979]
- 41000 Da (2 * 41000); Escherichia coli [Chowdhury 1979]
- 41000 Da (2 * 41000, urea/mercaptoethanol treated and S-carboxymethylated enzyme, sedimentation equilibrium centrifugation in 5 M guanidine hydrochloride); Escherichia coli [Saito 1967, Frey 1982]
- 42000 Da (2 * 42000, SDS-PAGE); Galdieria sulphuraria [Gross 1995]
- 44000 Da (2 * 44000, SDS-PAGE); Homo sapiens [Williams 1978]
- 45000 Da (x * 45000, SDS-PAGE); Homo sapiens [Williams 1982]
- 46000 Da (2 * 46000, SDS-PAGE); Homo sapiens [Banroques 1981]
- 48000 Da (x * 48000, SDS-PAGE); Homo sapiens [Helmer 1981]
- 55000 Da (x * 55000, calculated); Bifidobacterium bifidum [De Bruyn 2013]
- 59000 Da (gel filtration); Pyrobaculum aerophilum [Satomura 2012]
- 60000 Da (gel filtration); Galdieria sulphuraria [Gross 1995]
- 67000 Da (gel filtration); Homo sapiens [Williams 1982, Williams 1978]
- 79290 Da (amino acid sequence determination); Escherichia coli [Geeganage 2002]
- 80000 Da (low speed sedimentation equilibrium); Escherichia coli [Saito 1967, Frey 1982]
- 80000 Da (recombinant bifunctional chimeric fusion protein, monomer, gel filtration); Escherichia coli [Tamada 1994]
- 82000 Da (sedimentation equilibrium centrifugation); Galdieria sulphuraria [Gross 1995]
- 86000 Da (nondenaturing PAGE); Homo sapiens [Lai 1998]
- 86100 Da (sedimentation equilibrium centrifugation); Saccharomyces cerevisiae [Fukasawa 1982, Segawa 1979]
- 88000 Da (sucrose density gradient centrifugation); Homo sapiens [Williams 1978, Banroques 1981]

pH optimum:
- mutant H166G; Escherichia coli [Ruzicka 1998]
- 7-9 (broad); Galdieria sulphuraria [Gross 1995]
- 7.5; Bifidobacterium bifidum, Pyrobaculum aerophilum [Lee 1978, Ohshida 2020]
- 7.5 (assay at); Gracilaria changii [Siow 2012]
- 8 (assay at); Homo sapiens [Lindhout 2010]
- 8.4-8.8; Saccharomyces cerevisiae [Fukasawa 1982, Segawa 1979]
- 8.5; Escherichia coli [Chowdhury 1979]
- 8.5 (assay at); Escherichia coli [Frey 1982, Ruzicka 1998, Geeganage 1998, Geeganage 1999]
- 8.5 (both reaction directions); Escherichia coli [Frey 1982, Ruzicka 1998]
- 8.5-9; Escherichia coli [Saito 1967]
- 8.7 (assay at); Homo sapiens, Gracilariopsis lemaneiformis [Wells 1997, Quimby 1996, Crews 2000, Li 2010]
- 8.7 (erythrocytes); Homo sapiens [Ellis 1983]

pH range:
- 4.4-9 (about half-maximal activity at pH 4.4 and pH 9.0); Bifidobacterium bifidum [Lee 1978]
- 7.1-9.4 (56% of maximal activity at pH 7.1 and 83% of maximal activity at pH 9.4); Saccharomyces cerevisiae [Fukasawa 1982]
- 7.2-9.8 (about half-maximal activity at pH 7.2 and about 70% of maximal activity at pH 9.8); Escherichia coli [Saito 1967]

Temperature optimum:
- 22 °C (assay at); Galdieria sulphuraria [Gross 1995]
- 24 °C (assay at); Gracilariopsis lemaneiformis [Li 2010]
- 25 °C (assay at); Escherichia coli, Gracilaria changii [Saito 1967, Siow 2012]
- 27 °C (assay at); Saccharomyces cerevisiae, Escherichia coli [Fukasawa 1982, Segawa 1979, Frey 1982, Ruzicka 1998, Geeganage 1998, Geeganage 1999]
- 27 °C (both reaction directions); Escherichia coli [Frey 1982]
- 33 °C (recombinant mutants P185G and P185A); Homo sapiens [Quimby 1996]
- 35 °C (recombinant mutant P185S); Homo sapiens [Quimby 1996]
- 37 °C; Bifidobacterium bifidum [Lee 1978]
- 37 °C (assay at); Homo sapiens [Lai 1998, Quimby 1996, Lindhout 2010]
- 40 °C (recombinant mutants P185E, and P185Q); Homo sapiens [Quimby 1996]
- 42-48 °C (recombinant wild-type and mutant S135L); Homo sapiens [Wells 1997]
- 45 °C (recombinant wild-type); Homo sapiens [Quimby 1996]

Temperature range:
- activation energy, temperature profile; Saccharomyces cerevisiae, Escherichia coli, Homo sapiens, Galdieria sulphuraria [Fukasawa 1982, Saito 1967, Segawa 1979, Wells 1997, Gross 1995]

pI:
- different isozymic pattern in cells grown in glucose, galactose or inosine media; Homo sapiens [Davit-Spraul 1994]
- 5 (3 isozymes); Homo sapiens [Banroques 1981]
- 5.72-5.86 (3 placental isozymes); Homo sapiens [Williams 1982]

pH stability:
- 4.5 (and below, very unstable); Bifidobacterium bifidum [Lee 1978]
- 5-10 (no loss of the activity when incubated between pH 5.0 and pH 10.0 for 10 minutes at 50°C); Pyrobaculum aerophilum [Ohshida 2020]
- 6 (t1/2: 18 h, sulfhydryl compounds stabilize); Bos taurus [Mayes 1966]
- 6-9 (stable); Bifidobacterium bifidum [Lee 1978]
- 7-8 (fairly stable); Bos taurus [Mayes 1966]

Thermal stability:
- DTT does not prevent heat inactivation; Bifidobacterium bifidum [Lee 1978]
- increased thermal lability of the mutant N314D compared to the wild-type; Homo sapiens [Lai 1998]
- 40 °C (10 min, 20% loss of activity); Bifidobacterium bifidum [Lee 1978]
- 44 °C (t1/2: 2 min, 2 mg/ml serum albumin stabilizes considerably); Homo sapiens [Banroques 1981]
- 48 °C (t1/2: 1 min, 2 mg/ml serum albumin stabilizes considerably); Homo sapiens [Banroques 1981]
- 50 °C (15 min, 30% loss of activity for the wild-type enzyme, over 55% loss of activity for the homozygous N314D mutant); Homo sapiens [Lai 1998]
- 50 °C (above, inactivation); Bifidobacterium bifidum [Lee 1978]
- 50 °C (half-life: 60 min); Galdieria sulphuraria [Gross 1995]
- 90 °C (10 min, the enzyme retains about 90% of its activity); Pyrobaculum aerophilum [Ohshida 2020]

Stability:
- dithioerythritol stabilizes during purification; Homo sapiens [Williams 1978]
- freeze-thawing inactivates purified enzyme; Escherichia coli, Homo sapiens [Saito 1967, Williams 1978]
- freezing of dilute enzyme solution inactivates, concentration procedures lead to considerable loss of activity; Homo sapiens [Banroques 1981]
- glycerol 20% stabilizes; Bifidobacterium bifidum [Lee 1978]
- PMSF, EDTA and 2-mercaptoethanol stabilize during purification; Escherichia coli [Arabshahi 1986]
- purified enzyme has tendency to undergo transition to a lower specific activity form; Escherichia coli [Arabshahi 1986]
- SH-reagents stabilize; Bos taurus [Mayes 1966]
- stable to freezing and thawing, purified and crude; Galdieria sulphuraria [Gross 1995]
- sulfhydryl reagents restore activity of partially denatured enzyme and protect against inactivation; Homo sapiens [Ellis 1983]
- UDP-glucose stabilizes during gel filtration; Homo sapiens [Williams 1982]

Storage:
- -20°C, in 0.01 M phosphate buffer, pH 7.5: 40% loss of activity within 2 weeks and 60% within a month, with 20% glycerol: 15% loss of activity within 2 months; Bifidobacterium bifidum [Lee 1978]
- -20°C, partially purified, 10% loss of activity per month; Homo sapiens [Helmer 1981]
- -20°C, stable; Galdieria sulphuraria [Gross 1995]
- 0°C, 10% loss of activity per week; Escherichia coli, Homo sapiens [Saito 1967, Banroques 1981]
- 0°C, 5 mM potassium phosphate buffer, pH 7, 20 mg/ml bovine serum albumin, 5 h stable; Escherichia coli [Saito 1967]
- 0°C, purified enzyme, 10% loss of activity within 2 weeks; Homo sapiens [Helmer 1981]
- 0°C, purified in the presence of dithioerythritol, 2 weeks; Homo sapiens [Williams 1978]
- 4°C, adsorbed to DEAE-cellulose, about 2 months; Homo sapiens [Williams 1978]
- 4°C, in 0.01 M potassium phosphate buffer, pH 7.5, inactivation within 2 weeks, 2-mercaptoethanol, DTT and 20% glycerol slightly stabilize; Bifidobacterium bifidum [Lee 1978]
- freezing inactivates purified enzyme; Homo sapiens [Helmer 1981, Williams 1978]
- metal ions or/and substrates do not protect from oxidation or proteolysis during prolonged storage; Escherichia coli [Arabshahi 1986]

Crystal structure:
- 17.5-23 mg/ml recombinant protein, hanging drop vapour diffusion method in the presence of 4 mM substrate analog phenyl-UDP, 277 K, 0.1 M sodium succinate, pH 5.9, 0.25 M NaCl, 0.4 M Li2SO4, over 14.5% w/w polyethylene glycol 10000, 1 mM NaN3, 5-6 days, X-ray diffraction structure determination and analysis; Escherichia coli [Wedekind 1994]
- crystal structure determination and analysis; Escherichia coli [McCorvie 2011]
- crystal structure of ternary complex reveals a homodimer arrangement that contains a covalent uridylylated intermediate and glucose 1-phosphate in the active site, as well as a structural zinc-binding site, per monomer. Both uridylylation and zinc binding influence the stability and aggregation tendency of human GALT. Q188R, the most commonly detected disease-associated variant, increases the rate of aggregation in the absence of zinc likely due to its reduced ability to form the uridylylated intermediate; Homo sapiens [McCorvie 2016]
- H166G mutant enzyme/UDP-glucose or UDP-galactose complexes, X-ray diffraction structure determination and analysis; Escherichia coli [Thoden 1997]
- purified recombinant enzyme, sitting-drop vapour-diffusion method, 10mg/ml protein, 4°C, X-ray diffraction structure determination and analysis at 2.73 A resolution; Pyrobaculum aerophilum [Satomura 2012]
- sitting-drop vapor diffusion method, two different crystal structures of Pyrobaculum aerophilum galactose 1-phosphate uridylyltransferase (GalT) are determined: the substrate-free enzyme at 2.33 A and the UDP-bound H140F mutant enzyme at 1.78 A; Pyrobaculum aerophilum [Ohshida 2020]
- uridyl/enzyme complex, X-ray diffraction structure determination and analysis; Escherichia coli [Thoden 1997]

Cloning:
- 3 to 4fold overexpression in strain BL21(DE3); Escherichia coli [Wedekind 1994]
- cloning in Escherichia coli and coexpression in yeast of mutant heterodimers derived from galactosemic patients, use of different tags; Homo sapiens [Christacos 2002]
- construction and overexpression of bifunctional fusion protein composed of galactose-2-phosphate uridylyltransferase and UDP-galactose 4-epimerase with an intervening linker of 3 Ala residues; Escherichia coli [Tamada 1994]
- expression as fusion protein with glutathione-S-transferase from Schistosoma japonicum in a bacterial expression system; Homo sapiens [Daude 1996]
- expression in Escherichia coli; Bifidobacterium bifidum [De Bruyn 2013]
- expression in Escherichia coli BL21; Actinobacillus pleuropneumoniae [Zhang 2018]
- expression in Sacchaormyces cerevisiae; Homo sapiens [McCorvie 2013]
- expression of His- and 12CA5 epitope-tagged subunits of mutants R333W and Q188R in yeast, analysis of homo- and heterodimer formation of wild-type and mutant subunits; Homo sapiens [Elsevier 1996]
- expression of mutant H166G in strain CA13, expression of mutant H166A in strain BL21(DE3)pLysS; Escherichia coli [Ruzicka 1998]
- expression of N314D mutants in human lymphoblasts; Homo sapiens [Lai 1998]
- expression of wild-type and mutant H166G in strain BL21(DE3); Escherichia coli [Arabshahi 1996]
- expression of wild-type and mutants as His-tagged proteins in Escherichia coli Bl21(DE3); Homo sapiens [Lai 1999]
- expression of wild-type and mutants in Saccharomyces cerevisiae; Homo sapiens [Crews 2000, Riehman 2001]
- expression of wild-type and mutants in yeast; Homo sapiens [Quimby 1996]
- gene galt, DNA and amino acid sequence determination and analysis; Gracilariopsis lemaneiformis [Li 2010]
- gene GALT, DNA and amino acid sequence determination and analysis, phylogenetic analysis and tree, expression in Escherichia coli strain BL21(DE3) plysS; Gracilaria changii [Siow 2012]
- gene PAE1184, DNA and amino acid sequence determination and analysis, recombinant expression in Escherichia coli strain BL21 (DE3) Codon Plus RIL; Pyrobaculum aerophilum [Satomura 2012]
- overexpressed in Escherichia coli; Pyrobaculum aerophilum [Ohshida 2020]
- overexpression in strain BL21; Escherichia coli [Ruzicka 1995]
- overexpression of mutants Q168N and Q168R in strain Bl21(DE3); Escherichia coli [Geeganage 1998]
- overexpression of wild-type and mutant S135L as His-tagged proteins, 2fold lower expression than the wild-type, in a null-background yeast; Homo sapiens [Wells 1997]
- overexpression of wild-type and mutants in strain BL21(DE3)pLysS; Escherichia coli [Geeganage 1999, Geeganage 2000]
- the GALT gene is located on chromosome 9p13; Homo sapiens [Lindhout 2010]
- transient expression of reporter plasmids in HepG2 cells and NS20Y mouse neuroblastoma cells carrying varying fragments of the gene sequence, functional promotor search and analysis, DNA sequencing; Mus musculus [Leslie 2001]

Purification:
- 213fold to homogeneity; Bifidobacterium bifidum [Lee 1978]
- 4190fold; Homo sapiens [Helmer 1981]
- 45000fold; Homo sapiens [Banroques 1981]
- 70600fold from erythrocytes; Homo sapiens [Lai 1998]
- about 1800fold to homogeneity; Galdieria sulphuraria [Gross 1995]
- about 2000fold; Bos taurus [Mayes 1976]
- about 500fold; Homo sapiens, Bos taurus [Mayes 1966]
- His-tagged recombinant wild-type and mutants F171Y and F171L to near homogeneity; Homo sapiens [Crews 2000]
- over 200fold; Escherichia coli [Chowdhury 1979]
- partial from erythrocyte, several isozymes; Homo sapiens [Williams 1982]
- placental enzyme to homogeneity, coelutes with a 67 kDa glycoprotein; Homo sapiens [Helmer 1981, Williams 1982]
- recombinant bifunctional fusion protein from strain BL21(DE3), pLysS, pT7ET to near homogeneity, 9fold; Escherichia coli [Tamada 1994]
- recombinant enzyme from Escherichia coli strain BL21 (DE3) Codon Plus RIL by heat treatment at 80°C for 10 min, followed by anion exchange and cation exchange chromatography; Pyrobaculum aerophilum [Satomura 2012]
- recombinant enzyme from Escherichia coli strain BL21(DE3) plysS; Gracilaria changii [Siow 2012]
- recombinant from overexpressing strain BL21(DE3); Escherichia coli [Wedekind 1994, Arabshahi 1996, Ruzicka 1995, Geeganage 1998]
- recombinant His-tagged wild-type and mutant S135L from yeast, to near homogeneity; Homo sapiens [Wells 1997]
- recombinant His-tagged wild-type and mutants P185A, P185S, P185G, P185E, and P185Q to near homogeneity; Homo sapiens [Quimby 1996]
- recombinant His-tagged wild-type, partial 67fold, and mutants from Escherichia coli Bl21(DE3); Homo sapiens [Lai 1999]
- recombinant mutants H166G and H166A; Escherichia coli [Ruzicka 1998]
- recombinant wild-type and mutants from strain BL21(DE3)pLysS to near homogeneity; Escherichia coli [Geeganage 1999, Geeganage 2000]
- recombinant wild-type and mutants Q168R and Q168N; Escherichia coli [Geeganage 1998]
- tagged mutant heterodimers from yeast; Homo sapiens [Christacos 2002]
- to homogeneity; Escherichia coli, Saccharomyces cerevisiae [Saito 1967, Segawa 1979, Ruzicka 1995]
- wild-type and mutant H166G; Escherichia coli [Arabshahi 1996]

Renaturation:
- enzyme reconstitution with different metal ions after denaturation with urea to eliminate the natively bound metal ions; Escherichia coli [Ruzicka 1995]

Application:
- diagnostics (the enzyme activity is measured for determination of galactosaemia using erythrocyte from blood samples, HPLC-based method development, overview); Homo sapiens [Lindhout 2010]
- drug development (Escherichia coli outer membrane vesicles can display the immune protective antigen galactose-1-phosphate uridyltransferase (GalT) of Actinobacillus pleuropneumoniae and confer protection against Actinobacillus pleuropneumoniae virulent strain L20. Outer membrane vesicles can be used as a platform to deliver GalT protein and enhance its immunogenicity to induce both humoral and cellular immune responses in mice); Actinobacillus pleuropneumoniae [Quan 2018]
- drug development (the enzyme might be a target for inhibitor design in galactosemia treatment); Homo sapiens [McCorvie 2011]
- medicine (Q188R, the most commonly detected disease-associated variant, increases the rate of aggregation in the absence of zinc likely due to its reduced ability to form the uridylylated intermediate); Homo sapiens [McCorvie 2016]
- medicine (characterization of a large deletion spanning 8489 bp in the GALT gene accounting for the majority of disease alleles in Cypriot patients with classic galactosemia. The deletion eliminates all GALT exons as well as the non-translated sequences of the adjacent interleukin 11 receptor IL11RA gene. It is flanked by a 6 bp block of homologous sequence on either side. Patients homozygous for the deletion show a lack of IL11RA transcripts); Homo sapiens [Papachristoforou 2014]
- medicine (identification of six likely pathogenic variations including three missense (Ala101Asp, Tyr165His, and Pro257Thr), one small deletion/insertion [c.826_827delinsAA (Ala276Asn)], one frameshift (Asn96Serfs*5), and one splicing (c.378-1G > C) in patients with classic galactosemia. The most frequent variation is the Duarte variant (c.940A > G, 35.3%), followed by c.507G > C (p.Gln169His, 9.6%), among 34 Korean patients); Homo sapiens [Choi 2014]
- medicine (not all pathogenic GALT mutations are inherited and GALT may have a higher new mutation rate than previously believed. The variant Q188P is found in the compound heterozygous state in a child with classic galactosemia, but not in either of her parents. The patient inherited a common Q188R GALT mutation from the mother); Homo sapiens [Tran 2015]

Names used:
- galactose 1-phosphate uridylyltransferase; Escherichia coli, Homo sapiens, Pyrobaculum aerophilum [McCorvie 2011, Ohshida 2020]
- galactose-1-phosphate uridyl transferase; Homo sapiens [Coffee 2006, Karas-Kuzelicki 2008]
- galactose-1-phosphate uridyltransferase; Homo sapiens, Actinobacillus pleuropneumoniae [Prodan-Zitnik 2009, Janes 2020, Zhang 2018]
- galactose-1-phosphate uridylyltransferase; Homo sapiens, Pyrobaculum aerophilum, Gracilariopsis lemaneiformis, Gracilaria changii [Helmer 1981, Carney 2009, Satomura 2012, Li 2010, Siow 2012, De Lucca 2019]
- galactose-1-phosphate:uridyltransferase; Homo sapiens [Lindhout 2010]
- GALT; Homo sapiens, Mus musculus, Escherichia coli, Pyrobaculum aerophilum, Gracilariopsis lemaneiformis, Gracilaria changii, Actinobacillus pleuropneumoniae [Daude 1996, Podskarbi 1996, Wells 1997, Lai 1998, Lai 1999, Leslie 2001, Davit-Spraul 1994, Quimby 1996, Elsevier 1996, Geeganage 1999, Crews 2000, Geeganage 2000, Riehman 2001, Geeganage 2002, Satomura 2012, Lindhout 2010, McCorvie 2011, Li 2010, Siow 2012, Tran 2015, Janes 2020, Quan 2018, Zhang 2018, Ohshida 2020]
- GALT enzyme; Homo sapiens [Coffee 2006]
- GalT1; Bifidobacterium bifidum [De Bruyn 2013]
- GalT2; Bifidobacterium bifidum [De Bruyn 2013]
- UDP-Glc-hexose-1-P uridylyltransferase; Cucumis melo [Feusi 1999]
- UDP-glucose-hexose-1-P uridylyltransferase; Cucumis melo [Feusi 1999]
- UDPGlc:Gal-1-P uridylyltransferase; Escherichia coli, Homo sapiens, Saccharomyces cerevisiae [Frey 1982]
- UDPglucose-hexose-1-phosphate uridylyltransferase; Escherichia coli, Homo sapiens, Saccharomyces cerevisiae [Frey 1982]
- uridine diphosphoglucose:alpha-D-galactose-1-phosphate uridilyltransferase; Homo sapiens [Helmer 1981, Williams 1982, Williams 1978]
- uridylylgalactose-1-P uridylyltransferase; Escherichia coli [Frey 1982]

References:
[Fukasawa 1982] Fukasawa, T.; Segawa, T.; Nogi, Y. Uridine diphosphate glucose-4-epimerase and galactose-1-phosphate uridylyltransferase from Saccharomyces cerevisiae (1982), Methods Enzymol., 89, 584-592.
[Tamada 1994] Tamada, Y.; Swanson, B.A.; Arabshahi, A.; Frey, P.A. Preparation and characterization of a bifunctional fusion enzyme composed of UDP-galactose 4-epimerase and galactose-1-P uridylyltransferase (1994), Bioconjug. Chem., 5, 660-665.
[Feusi 1999] Feusi, M.E.S.; Burton, J.D.; Williamson, J.D.; Pharr, D.M. Galactosyl-sucrose metabolism and UDP-galactose pyrophosphorylase from Cucumis melo L. fruit (1999), Physiol. Plant., 106, 9-16.
[Saito 1967] Saito, S.; Ozutsumi, M.; Kurahashi, K. Galactose 1-phosphate uridylyltransferase of Escherichia coli. II. Further purification and characterization (1967), J. Biol. Chem., 242, 2362-2368.
[Arabshahi 1986] Arabshahi, A.; Brody, R.S.; Smallwood, A.; Tsai, T.C.; Frey, P.A. Galactose-1-phosphate uridylyltransferase. Purification of the enzyme and stereochemical course of each step of the double-displacement mechanism (1986), Biochemistry, 25, 5583-5589.
[Wedekind 1994] Wedekind, J.E.; Frey, P.A.; Rayment, I. Crystallization and preliminary crystallographic analysis of galactose-1-phosphate uridylyltransferase from Escherichia coli (1994), Acta Crystallogr. Sect. D, 50, 329-331.
[Lee 1978] Lee, L.; Kimura, A.; Tochikura, T. Purification and properties of hexose 1-phosphate uridylyltransferase from Bifidobacterium bifidum (1978), Agric. Biol. Chem., 42, 723-730.
[Segawa 1979] Segawa, T.; Fukasawa, T. The enzymes of the galactose cluster in Saccharomyces cerevisiae. Purification and characterization of galactose-1-phosphate uridylyltransferase (1979), J. Biol. Chem., 254, 10707-10709.
[Mayes 1966] Mayes, J.S.; Hansen, R.G. Galactose 1-phosphate uridyl transferase (1966), Methods Enzymol., 9, 708-713.
[Mayes 1976] Mayes, J.S. Purification, properties, and isozyme pattern of galactose-1-phosphate uridyl transferase from calf liver (1976), Arch. Biochem. Biophys., 172, 715-720.
[Helmer 1981] Helmer, G.R.; Williams, V.P. Purification of galactose-1-phosphate uridylyltransferase from human placenta (1981), Arch. Biochem. Biophys., 210, 573-580.
[Williams 1982] Williams, V.P.; Helmer, G.R.; Fried, C. Human galactose-1-phosphate uridylyltransferase: purification and comparison of the red blood cell and placental enzymes (1982), Arch. Biochem. Biophys., 216, 503-511.
[Williams 1978] Williams, V.P. Purification and some properties of galactose 1-phosphate uridylyltransferase from human red cells (1978), Arch. Biochem. Biophys., 191, 182-191.
[Chowdhury 1979] Chowdhury, R.R. Purification & some properties of galactose-1-phosphate uridylyl transferase from E. coli (1979), Indian J. Biochem. Biophys., 16, 273-277.
[Ellis 1983] Ellis, G.; Goldberg, D.M. Galactose-1-phosphate uridylytransferase. UDPglucose:alpha-D-galactose-1-phosphate uridylyltransferase, EC 2.7.7.12 (1983), Methods Enzym. Anal. , 3rd. Ed. (Bergmeyer, H. U. , ed. ), 3, 560-571.
[Banroques 1981] Banroques, J.; Gregori, C.; Schapira, F. Purification and characterization of human erythrocyte uridylyl transferase (1981), Biochim. Biophys. Acta, 657, 374-382.
[Frey 1982] Frey, P.A.; Wong, L.J.; Sheu, K.F.; Yang, S.L. Galactose-1-phosphate uridylyltransferase: detection, isolation, and characterization of the uridylyl enzyme (1982), Methods Enzymol., 87, 20-36.
[Arabshahi 1996] Arabshahi, A.; Ruzicka, F.J.; Geeganage, S.; Frey, P.A. Standard free energies for uridylyl group transfer by hexose-1-P uridylyltransferase and UDP-hexose synthase and for the hydrolysis of uridine 5'-phosphoimidazolate (1996), Biochemistry, 35, 3426-3428.
[Daude 1996] Daude, N.; Lestage, J.; Reichardt, J.K.; Petry, K.G. Expression of galactose-1-phosphate uridyltransferase in the anterior pituitary of rat during the estrous cycle (1996), Neuroendocrinology, 64, 42-48.
[Podskarbi 1996] Podskarbi, T.; Kohlmetz, T.; Gathof, B.S.; Kleinlein, B.; Bieger, W.P.; Gresser, U.; Shin, Y.S. Molecular characterization of Duarte-1 and Duarte-2 variants of galactose-1-phosphate uridyltransferase (1996), J. Inherit. Metab. Dis., 19, 638-644.
[Wells 1997] Wells, L.; Fridovich-Keil, J.L. Biochemical characterization of the S135L allele of galactose-1-phosphate uridylyltransferase associated with galactosaemia (1997), J. Inherit. Metab. Dis., 20, 633-642.
[Ruzicka 1998] Ruzicka, F.J.; Geeganage, S.; Frey, P.A. Kinetic mechanism of UDP-hexose synthase, a point variant of hexose-1-phosphate uridylyltransferase from Escherichia coli (1998), Biochemistry, 37, 11385-11392.
[Lai 1998] Lai, K.; Langley, S.D.; Dembure, P.P.; Hjelm, L.N.; Elsas, L.J.2nd. Duarte allele impairs biostability of galactose-1-phosphate uridyltransferase in human lymphoblasts (1998), Hum. Mutat., 11, 28-38.
[Lai 1999] Lai, K.; Willis, A.C.; Elsas, L.J. The biochemical role of glutamine 188 in human galactose-1-phosphate uridyltransferase (1999), J. Biol. Chem., 274, 6559-6566.
[Leslie 2001] Leslie, N.D.; Bai, S. Functional analysis of the mouse galactose-1-phosphate uridyl transferase (GALT)promoter (2001), Mol. Genet. Metab., 72, 31-38.
[Thoden 1997] Thoden, J.B.; Ruzicka, F.J.; Frey, P.A.; Rayment, I.; Holden, H.M. Structural analysis of the H166G site-directed mutant of galactose 1-phosphate uridylyltransferase complexed with either UDP-glucose or UDP-galactose: detailed description of the nucleotide sugar binding site (1997), Biochemistry, 36, 1212-1222.
[Davit-Spraul 1994] Davit-Spraul, A.; Pourci, M.L.; Ng, K.H.; Soni, T.; Lemonnier, A. Regulatory effects of galactose on galactose-1-phosphate uridyltransferase activity on human hepatoblastoma HepG2 cells (1994), FEBS Lett., 354, 232-236.
[Gross 1995] Gross, W.; Schnarrenberger, C. Purification and characterization of a galactose-1-phosphate: UDP-glucose uridyltransferase from the red alga Galdieria sulphuraria (1995), Eur. J. Biochem., 234, 258-263.
[Ruzicka 1995] Ruzicka, F.J.; Wedekind, J.E.; Kim, J.; Rayment, I.; Frey, P.A. Galactose-1-phosphate uridylyltransferase from Escherichia coli, a zinc and iron metalloenzyme (1995), Biochemistry, 34, 5610-5617.
[Quimby 1996] Quimby, B.B.; Wells, L.; Wilkinson, K.D.; Fridovich-Keil, J.L. Functional requirements of the active site position 185 in the human enzyme galactose-1-phosphate uridylyltransferase (1996), J. Biol. Chem., 271, 26835-26842.
[Elsevier 1996] Elsevier, J.P.; Wells, L.; Quimby, B.B.; Fridovich-Keil, J.L. Heterodimer formation and activity in the human enzyme galactose-1-phosphate uridylyltransferase (1996), Proc. Natl. Acad. Sci. USA, 93, 7166-7171.
[Geeganage 1998] Geeganage, S.; Frey, P.A. Transient kinetics of formation and reaction of the uridylyl-enzyme form of galactose-1-P uridylyltransferase and its Q168R-variant: insight into the molecular basis of galactosemia (1998), Biochemistry, 37, 14500-14507.
[Geeganage 1999] Geeganage, S.; Frey, P.A. Significance of metal ions in galactose-1-phosphate uridylyltransferase: an essential structural zinc and a nonessential structural iron (1999), Biochemistry, 38, 13398-13406.
[Crews 2000] Crews, C.; Wilkinson, K.D.; Wells, L.; Perkins, C.; Fridovich-Keil, J.L. Functional consequence of substitutions at residue 171 in human galactose-1-phosphate uridylyltransferase (2000), J. Biol. Chem., 275, 22847-22853.
[Geeganage 2000] Geeganage, S.; Ling, V.W.; Frey, P.A. Roles of two conserved amino acid residues in the active site of galactose-1-phosphate uridylyltransferase: an essential serine and a nonessential cysteine (2000), Biochemistry, 39, 5397-5404.
[Riehman 2001] Riehman, K.; Crews, C.; Fridovich-Keil, J.L. Relationship between genotype, activity, and galactose sensitivity in yeast expressing patient alleles of human galactose-1-phosphate uridylyltransferase (2001), J. Biol. Chem., 276, 10634-10640.
[Christacos 2002] Christacos, N.C.; Fridovich-Keil, J.L. Impact of patient mutations on heterodimer formation and function in human galactose-1-P uridylyltransferase (2002), Mol. Genet. Metab., 76, 319-326.
[Geeganage 2002] Geeganage, S.; Frey, P.A. Galactose-1-phosphate uridylyltransferase: kinetics of formation and reaction of uridylyl-enzyme intermediate in wild-type and specifically mutated uridylyltransferases (2002), Methods Enzymol., 354, 134-148.
[Coffee 2006] Coffee, B.; Hjelm, L.N.; DeLorenzo, A.; Courtney, E.M.; Yu, C.; Muralidharan, K. Characterization of an unusual deletion of the galactose-1-phosphate uridyl transferase (GALT) gene (2006), Genet. Med., 8, 635-640.
[Karas-Kuzelicki 2008] Karas-Kuzelicki, N.; Pfeifer, V.; Lukac-Bajalo, J. Synergistic effect of high lactase activity genotype and galactose-1-phosphate uridyl transferase (GALT) mutations on idiopathic presenile cataract formation (2008), Clin. Biochem., 41, 869-874.
[Prodan-Zitnik 2009] Prodan-Zitnik, I.; Karas-Kuzelicki, N.; Lukac-Bajalo, J. Positive correlation between galactose-1-phosphate uridyltransferase (GALT) and UDP-galactose-4-epimerase (GALE) activities (2009), Clin. Biochem., 42, 1561-1564.
[Carney 2009] Carney, A.E.; Sanders, R.D.; Garza, K.R.; McGaha, L.A.; Bean, L.J.; Coffee, B.W.; Thomas, J.W.; Cutler, D.J.; Kurtkaya, N.L.; Fridovich-Keil, J.L. Origins, distribution and expression of the Duarte-2 (D2) allele of galactose-1-phosphate uridylyltransferase (2009), Hum. Mol. Genet., 18, 1624-1632.
[Satomura 2012] Satomura, T.; Hiraki, A.; Kawai, T.; Kawakami, R.; Ohshima, T.; Sakuraba, H. Expression, purification, crystallization and preliminary X-ray diffraction analysis of a galactose 1-phosphate uridylyltransferase from the hyperthermophilic archaeon Pyrobaculum aerophilum (2012), Acta Crystallogr. Sect. F, 68, 330-332.
[Lindhout 2010] Lindhout, M.; Rubio-Gozalbo, M.E.; Bakker, J.A.; Bierau, J. Direct non-radioactive assay of galactose-1-phosphate:uridyltransferase activity using high performance liquid chromatography (2010), Clin. Chim. Acta, 411, 980-983.
[McCorvie 2011] McCorvie, T.J.; Timson, D.J. The structural and molecular biology of type I galactosemia: enzymology of galactose 1-phosphate uridylyltransferase (2011), IUBMB Life, 63, 694-700.
[Li 2010] Li, M.; Sui, Z.; Kang, K.; Zhang, X.; Zhu, M.; Yan, B. Cloning and analysis of the galactose-1-phosphate uridylyltransferase (galt) gene of Gracilariopsis lemaneiformis (Rhodophyta) and correlation between gene expression and agar synthesis (2010), J. Appl. Phycol., 22, 157-164.
[Siow 2012] Siow, R.; Teo, S.; Ho, W.; Shukor, M.; Phang, S.; Ho, C. Molecular cloning and biochemical characterization of galactose-1-phosphate uridylyltransferase from Gracilaria changii (Rhodophyta) (2012), J. Phycol., 48, 155-162.
[De Bruyn 2013] De Bruyn, F.; Beauprez, J.; Maertens, J.; Soetaert, W.; De Mey, M. Unraveling the Leloir pathway of Bifidobacterium bifidum: significance of the uridylyltransferases (2013), Appl. Environ. Microbiol., 79, 7028-7035.
[McCorvie 2013] McCorvie, T.J.; Gleason, T.J.; Fridovich-Keil, J.L.; Timson, D.J. Misfolding of galactose 1-phosphate uridylyltransferase can result in type I galactosemia (2013), Biochim. Biophys. Acta, 1832, 1279-1293.
[Choi 2014] Choi, R.; Jo, K.I.; Ko, D.H.; Lee, D.H.; Song, J.; Jin, D.K.; Ki, C.S.; Lee, S.Y.; Kim, J.W.; Lee, Y.W.; Park, H.D. Novel GALT variations and mutation spectrum in the Korean population with decreased galactose-1-phosphate uridyltransferase activity (2014), BMC Med. Genet., 15, 94.
[McCorvie 2016] McCorvie, T.J.; Kopec, J.; Pey, A.L.; Fitzpatrick, F.; Patel, D.; Chalk, R.; Shrestha, L.; Yue, W.W. Molecular basis of classic galactosemia from the structure of human galactose 1-phosphate uridylyltransferase (2016), Hum. Mol. Genet., 25, 2234-2244.
[Papachristoforou 2014] Papachristoforou, R.; Petrou, P.P.; Sawyer, H.; Williams, M.; Drousiotou, A. A novel large deletion encompassing the whole of the galactose-1-phosphate uridyltransferase (GALT) gene and extending into the adjacent interleukin 11 receptor alpha (IL11RA) gene causes classic galactosemia associated with additional phenotypic abnormalities (2014), JIMD Rep., 12, 91-98.
[Tran 2015] Tran, T.T.; Liu, Y.; Zwick, M.E.; Ramachandran, D.; Cutler, D.J.; Huang, X.; Berry, G.T.; Fridovich-Keil, J.L. A de novo variant in galactose-1-P uridylyltransferase (GALT) leading to classic galactosemia (2015), JIMD Rep., 19, 1-6.
[Janes 2020] Janes, V.; Grabany, S.; Delbrouck, J.; Vincent, S.P.; Gottschalk, J.; Elling, L.; Hanisch, F.G. Fluorinated galactoses inhibit galactose-1-phosphate uridyltransferase and metabolically induce galactosemia-like phenotypes in HEK-293 cells (2020), Cells, 9, 607 .
[Quan 2018] Quan, K.; Zhu, Z.; Cao, S.; Zhang, F.; Miao, C.; Wen, X.; Huang, X.; Wen, Y.; Wu, R.; Yan, Q.; Huang, Y.; Ma, X.; Han, X.; Zhao, Q. Escherichia coli-derived outer membrane vesicles deliver galactose-1-phosphate uridyltransferase and yield partial protection against Actinobacillus pleuropneumoniae in mice (2018), J. Microbiol. Biotechnol., 28, 2095-2105 .
[De Lucca 2019] De Lucca, M.; Casique, L.; Cornejo, V. Alterations of galactose metabolism caused by deficit of galactose-1-phosphate uridylyltransferase activity An overview of galactosemia type I (2019), Molecular Nutrition: Carbohydrates (ed. Patel V.B.), 2019, 369-395 .
[Zhang 2018] Zhang, F.; Zhao, Q.; Quan, K.; Zhu, Z.; Yang, Y.; Wen, X.; Chang, Y.F.; Huang, X.; Wu, R.; Wen, Y.; Yan, Q.; Huang, Y.; Ma, X.; Han, X.; Cao, S. Galactose-1-phosphate uridyltransferase (GalT), an in vivo-induced antigen of Actinobacillus pleuropneumoniae serovar 5b strain L20, provided immunoprotection against serovar 1 strain MS71 (2018), PLoS ONE, 13, e0198207 .
[Ohshida 2020] Ohshida, T.; Hayashi, J.; Yoneda, K.; Ohshima, T.; Sakuraba, H. Unique active site formation in a novel galactose 1-phosphate uridylyltransferase from the hyperthermophilic archaeon Pyrobaculum aerophilum (2020), Proteins, 88, 669-678 .